A compound

Properties
* Formula: C28H44N7O18P3S
* Exact mass: 891.1676
* Mol weight: 891.67

Reactions
* 3-Hydroxy-5-methylhex-4-enoyl-CoA + NAD+ <=> this compound + NADH + H+ (R08094, EC 1.1.1.35)
* this compound + CoA <=> 3-Methylcrotonyl-CoA + Acetyl-CoA (R08095, EC 2.3.1.16)

Pathways
* Pinene, camphor and geraniol degradation (map00907)
* Microbial metabolism in diverse environments (map01120)

Name of this compound: 5-Methyl-3-oxo-4-hexenoyl-CoA
KEGG compound C16471

Cross-references
* PubChem: 47205767
* ChEBI: 80514
* NIKKAJI: J2.802.636F
